MNXR182743: TrnRxn_cpd30656

Reaction: Cobalt (III) Ethylenediaminetetraacetic acid (MNXM499654) [side 1] = Cobalt (III) Ethylenediaminetetraacetic acid (MNXM499654) [side 2]
Mass and charge balanced. Transport between compartments.

The same reaction in each source database:
- ModelSEED rxn39135 (TrnRxn_cpd30656): Cobalt (III) Ethylenediaminetetraacetic acid [inside] = Cobalt (III) Ethylenediaminetetraacetic acid [outside]
